A compound

Properties
Formula: C10H18O4
Exact mass: 202.1205
Mol weight: 202.25

Classification
Lipids > FA  Fatty acyls > FA01 Fatty Acids and Conjugates > FA0117 Dicarboxylic acids

This compound is Sebacic acid.
KEGG compound C08277
Also called: Decanedioic acid

Cross-references
CAS: 111-20-6
PubChem: 10475
LIPIDMAPS: LMFA01170006
KNApSAcK: C00001202
PDB-CCD: DEC[PDBj]
NIKKAJI: J10.109E
